Menaquinone biosynthesis in Pseudomonas aeruginosa (strain UCBPP-PA14)

Class: Quinol/quinone metabolism

Sub-pathway: menaquinol from 1,4-dihydroxy-2-naphthoate
Step 2 of 2: Ubiquinone/menaquinone biosynthesis C-methyltransferase UbiE, gene ubiE (PA14_66900), UniProt Q02EV4, EC 2.1.1.163, 2.1.1.201
  a 2-demethylmenaquinol + S-adenosyl-L-methionine = a menaquinol + S-adenosyl-L-homocysteine + H(+) [RHEA:42640]
  a 2-methoxy-6-(all-trans-polyprenyl)benzene-1,4-diol + S-adenosyl-L-methionine = a 5-methoxy-2-methyl-3-(all-trans-polyprenyl)benzene-1,4-diol + S-adenosyl-L-homocysteine + H(+) [RHEA:28286]
  Function: Methyltransferase required for the conversion of demethylmenaquinol (DMKH2) to menaquinol (MKH2) and the conversion of 2-polyprenyl-6-methoxy-1,4-benzoquinol (DDMQH2) to 2-polyprenyl-3-methyl-6-methoxy-1,4-benzoquinol (DMQH2).
  Evidence for the pathway: by sequence model
